MNXR116672: unspecific monooxygenase

Reaction: melatonin + a reduced flavin + O2 = an oxidized flavin + 6-hydroxymelatonin + H2O
Not balanced or not checked.
Compounds:
- melatonin (MNXM726720; chebi:16796), C13H16N2O2, charge 0, SMILES COC1=CC2=C(C=C1)NC=C2CCNC(C)=O
- a reduced flavin (MNXM728238; chebi:62787), C12H11N4O2*, charge 0, SMILES [*]N1C2=CC(C)=C(C)C=C2NC2=C1NC(=O)NC2=O
- O2 (MNXM735438; chebi:15379), O2, charge 0, SMILES O=O
- an oxidized flavin (MNXM729100; chebi:60531), C12H8N4O2*, charge -1, SMILES [*]N1C2=CC(C)=C(C)C=C2N=C2C(=O)[N-]C(=O)N=C21
- 6-hydroxymelatonin (MNXM730977; chebi:2198), C13H16N2O3, charge 0, SMILES COC1=CC2=C(C=C1O)NC=C2CCNC(C)=O
- H2O (WATER; mnx:WATER), H2O, charge 0, SMILES [H]O[H]
EC numbers: 1.14.14.1 (unspecific monooxygenase)

The same reaction in each source database:
- MetaCyc RXN-11056: melatonin + a reduced [NADPH-hemoprotein reductase] + dioxygen => 6-hydroxymelatonin + an oxidized [NADPH-hemoprotein reductase] + H2O
